Operon: rnc to ftsY operon
Species: Bacillus subtilis 168
Database: SubtiWiki

Genes in order:
1. rnc (BSU_15930): endoribonuclease III
2. smc (BSU_15940): chromosome condensation and segregation SMC protein
3. ftsY (BSU_15950): signal recognition particle

Sigma factor: sigA
Negative regulation: stringent response
